The Light-driven K+ Carrier (MC2) Family (TC 2.B.67)
====================================================

Transporter Classification Database family. Class 2: Electrochemical Potential-driven Transporters; subclass 2.B: Nonribosomally synthesized porters.

The Light-driven K+ Carrier (MC2) Family The light-driven motor molecule, MC2, forms a selective K+ transporter through a single molecular transmembrane mechanism, and the light-driven rotary motion significantly accelerates ion transport, which endows the irradiated motor molecule with cytotoxicity and cancer cell selectivity (Yang et al. 2022). It consists of a central rotor and stator as well as two distal K+ binding domains. Mechanistic studies revealed that the rotary motion of MC2 promotes K+ efflux, generates reactive oxygen species and activates caspase-3-dependent apoptosis in cancer cells. A single molecule vertically inserts and spans the lipid membrane to form a stable and selective K+ channel. Then, the rotary motion of the motor provides actuation energy to accelerate ion transport in the channel and realize light-gated function. These unique features can play a role in regulating intracellular K+ concentrations, presenting a new drug discovery strategy for the treatment of cancer and other diseases (Yang et al. 2022).